Relations of Homo sapiens H2AC13 in Comparative Toxicogenomics Database, through Pathway Commons

H2AC13 is affected by 2,3,7,8-tetrachlorodibenzodioxine [PMID 22574217]; Arsenic [PMID 25304211]; BKM120 [PMID 36139627]; N(alpha)-methyl-L-tryptophan [PMID 31054353]; N-Nitrosopyrrolidine [PMID 32234424]; aflatoxin B1 [PMID 27153756]; all-trans-retinoic acid [PMID 33167477]; aristolochic acid A [PMID 33212167]; benzo[a]pyrene [PMID 22316170, 27901495]; bisphenol A [PMID 29275510]; cisplatin [PMID 27392435]; copper(II) sulfate [PMID 19549813]; coumestrol [PMID 19167446]; dimethyl sulfoxide [PMID 24834073]; dioxygen [PMID 26516004]; doxorubicin [PMID 30031762]; ethanol [PMID 23378141]; folic acid [PMID 23378141]; hydroquinone [PMID 23416264]; iron dichloride [PMID 35984750]; lucanthone [PMID 21148553]; methylisothiazolinone [PMID 31629900]; paracetamol [PMID 29067470]; phenethyl isothiocyanate [PMID 26678675]; propanal [PMID 26079696].
H2AC13 is affected by sotorasib [PMID 36139627]; trametinib [PMID 36139627]; versicolorin A [PMID 32106047].